Organism: Saccharomyces cerevisiae
Category: Metabolite Pathway / Metabolic

Summary
Lysolipids such as lysophosphatidylethanolamine, lysophosphatidylcholine, lysophosphatidylserine and lysophosphatidylinositol get transported into the cell through a phospholipid ATPase. Once in the cytosol they are incorporated into the mitochondria membrane through a Ale1p transport membrane where phosphatidylcholine is generated.

Proteins
Phosphatidyl-N-methylethanolamine N-methyltransferase (OPI3, P05375); Phosphatidylethanolamine N-methyltransferase (CHO2, P05374); Phospholipid-transporting ATPase DNF2 (DNF2, Q12675); Phospholipid-transporting ATPase DNF1 (DNF1, P32660); Ale1p acyltransferase; Alkylphosphocholine resistance protein LEM3 (LEM3, P42838)

Metabolites
Adenosine diphosphate; Adenosine triphosphate; Hydrogen Ion; Lyso-PI(0:0/14:0); Lyso-PI(14:0/0:0); Lyso-PS(0:0/14:0); Lyso-PS(14:0/0:0); LysoPC(14:0/0:0); LysoPE(14:0/0:0); PC(14:0/14:0); PE(14:0/14:0); PE-NMe(14:0/14:0); PE-NMe2(14:0/14:0); PI(14:0/14:0); PS(14:0/14:0); Phosphate; S-Adenosylhomocysteine; S-Adenosylmethionine; Water

Reactions and transport
1. Adenosine triphosphate [Cytosol] + Water [Cytosol] + Lyso-PI(0:0/14:0) [Extracellular Space] + Adenosine triphosphate [Cytosol] + Water [Cytosol] + Lyso-PI(0:0/16:0) [Extracellular Space] + Adenosine triphosphate [Cytosol] + Water [Cytosol] + Lyso-PI(0:0/10:0) [Extracellular Space] + Adenosine triphosphate [Cytosol] + Water [Cytosol] + Lyso-PI(0:0/16:1(9Z)) [Extracellular Space] + Adenosine triphosphate [Cytosol] + Water [Cytosol] + Lyso-PI(0:0/16:1(11Z)) [Extracellular Space] + Adenosine triphosphate [Cytosol] + Water [Cytosol] + Lyso-PI(0:0/18:0) [Extracellular Space] + Adenosine triphosphate [Cytosol] + Water [Cytosol] + Lyso-PI(0:0/18:1(9Z)) [Extracellular Space] + Adenosine triphosphate [Cytosol] + Water [Cytosol] + Lyso-PI(0:0/18:2(9Z,11Z)) [Extracellular Space] + Adenosine triphosphate [Cytosol] + Water [Cytosol] + Lyso-PI(0:0/20:4(5Z,8Z,11Z,14Z)) [Extracellular Space] => Adenosine diphosphate [Cytosol] + Phosphate [Cytosol] + Lyso-PI(0:0/14:0) [Cytosol] + Adenosine diphosphate [Cytosol] + Phosphate [Cytosol] + Lyso-PI(0:0/16:0) [Cytosol] + Adenosine diphosphate [Cytosol] + Phosphate [Cytosol] + Lyso-PI(0:0/10:0) [Cytosol] + Adenosine diphosphate [Cytosol] + Phosphate [Cytosol] + Lyso-PI(0:0/16:1(9Z)) [Cytosol] + Adenosine diphosphate [Cytosol] + Phosphate [Cytosol] + Lyso-PI(0:0/16:1(11Z)) [Cytosol] + Adenosine diphosphate [Cytosol] + Phosphate [Cytosol] + Lyso-PI(0:0/18:0) [Cytosol] + Adenosine diphosphate [Cytosol] + Phosphate [Cytosol] + Lyso-PI(0:0/18:1(9Z)) [Cytosol] + Adenosine diphosphate [Cytosol] + Phosphate [Cytosol] + Lyso-PI(0:0/18:2(9Z,11Z)) [Cytosol] + Adenosine diphosphate [Cytosol] + Phosphate [Cytosol] + Lyso-PI(0:0/20:4(5Z,8Z,11Z,14Z)) [Cytosol]; catalysed by Phospholipid-transporting ATPase (DNF2, LEM3, DNF1) in Cell Membrane
2. Lyso-PI(0:0/14:0) [Cytosol] + Lyso-PI(0:0/16:0) [Cytosol] + Lyso-PI(0:0/10:0) [Cytosol] + Lyso-PI(0:0/16:1(9Z)) [Cytosol] + Lyso-PI(0:0/16:1(11Z)) [Cytosol] + Lyso-PI(0:0/18:0) [Cytosol] + Lyso-PI(0:0/18:1(9Z)) [Cytosol] + Lyso-PI(0:0/18:2(9Z,11Z)) [Cytosol] + Lyso-PI(0:0/20:4(5Z,8Z,11Z,14Z)) [Cytosol] => PI(14:0/14:0) [Endoplasmic Reticulum] + PI(16:0/16:0) [Endoplasmic Reticulum] + PI(10:0/10:0) [Endoplasmic Reticulum] + PI(16:1(9Z)/16:1(9Z)) [Endoplasmic Reticulum] + PI(16:1(11Z)/16:1(11Z)) [Endoplasmic Reticulum] + PI(18:0/18:0) [Endoplasmic Reticulum] + PI(18:1(9Z)/18:1(9Z)) [Endoplasmic Reticulum] + PI(14:0/14:0) [Endoplasmic Reticulum] + PI(14:0/14:0) [Endoplasmic Reticulum]; catalysed by Ale1p acyltransferase in Endoplasmic Reticulum Membrane
3. Lyso-PS(0:0/14:0) [Extracellular Space] + Adenosine triphosphate [Cytosol] + Water [Cytosol] + Lyso-PS(0:0/16:0) [Extracellular Space] + Adenosine triphosphate [Cytosol] + Water [Cytosol] + Lyso-PS(0:0/10:0) [Extracellular Space] + Adenosine triphosphate [Cytosol] + Water [Cytosol] + Lyso-PS(0:0/16:1(9Z)) [Extracellular Space] + Adenosine triphosphate [Cytosol] + Water [Cytosol] + Lyso-PS(0:0/16:1(11Z)) [Extracellular Space] + Adenosine triphosphate [Cytosol] + Water [Cytosol] + Lyso-PS(0:0/18:0) [Extracellular Space] + Adenosine triphosphate [Cytosol] + Water [Cytosol] + Lyso-PS(0:0/18:1(9Z)) [Extracellular Space] + Adenosine triphosphate [Cytosol] + Water [Cytosol] + Lyso-PS(0:0/18:2(9Z,11Z)) [Extracellular Space] + Adenosine triphosphate [Cytosol] + Water [Cytosol] + Lyso-PS(0:0/20:4(5Z,8Z,11Z,14Z)) [Extracellular Space] + Adenosine triphosphate [Cytosol] + Water [Cytosol] => Lyso-PS(0:0/14:0) [Cytosol] + Adenosine diphosphate [Cytosol] + Phosphate [Cytosol] + Lyso-PS(0:0/16:0) [Cytosol] + Adenosine diphosphate [Cytosol] + Phosphate [Cytosol] + Lyso-PS(0:0/10:0) [Cytosol] + Adenosine diphosphate [Cytosol] + Phosphate [Cytosol] + Lyso-PS(0:0/16:1(9Z)) [Cytosol] + Adenosine diphosphate [Cytosol] + Phosphate [Cytosol] + Lyso-PS(0:0/16:1(11Z)) [Cytosol] + Adenosine diphosphate [Cytosol] + Phosphate [Cytosol] + Lyso-PS(0:0/18:0) [Cytosol] + Adenosine diphosphate [Cytosol] + Phosphate [Cytosol] + Lyso-PS(0:0/18:1(9Z)) [Cytosol] + Adenosine diphosphate [Cytosol] + Phosphate [Cytosol] + Lyso-PS(0:0/18:2(9Z,11Z)) [Cytosol] + Adenosine diphosphate [Cytosol] + Phosphate [Cytosol] + Lyso-PS(0:0/20:4(5Z,8Z,11Z,14Z)) [Cytosol] + Adenosine diphosphate [Cytosol] + Phosphate [Cytosol]; catalysed by Phospholipid-transporting ATPase (DNF2, LEM3, DNF1) in Cell Membrane
4. Lyso-PS(0:0/14:0) [Cytosol] + Lyso-PS(0:0/16:0) [Cytosol] + Lyso-PS(0:0/16:0) [Cytosol] + Lyso-PS(0:0/10:0) [Cytosol] + Lyso-PS(0:0/16:1(9Z)) [Cytosol] + Lyso-PS(0:0/16:1(11Z)) [Cytosol] + Lyso-PS(0:0/18:0) [Cytosol] + Lyso-PS(0:0/18:1(9Z)) [Cytosol] + Lyso-PS(0:0/18:2(9Z,11Z)) [Cytosol] + Lyso-PS(0:0/20:4(5Z,8Z,11Z,14Z)) [Cytosol] => PS(14:0/14:0) [Endoplasmic Reticulum] + PS(14:0/14:0) [Endoplasmic Reticulum] + PS(16:0/16:0) [Endoplasmic Reticulum] + PS(10:0/10:0) [Endoplasmic Reticulum] + PS(16:1(9Z)/16:1(9Z)) [Endoplasmic Reticulum] + PS(16:1(11Z)/16:1(11Z)) [Endoplasmic Reticulum] + PS(18:0/18:0) [Endoplasmic Reticulum] + PS(18:1(9Z)/18:1(9Z)) [Endoplasmic Reticulum] + PS(14:0/14:0) [Endoplasmic Reticulum] + PS(20:4(5Z,8Z,11Z,14Z)/20:4(5Z,8Z,11Z,14Z)) [Endoplasmic Reticulum]; catalysed by Ale1p acyltransferase in Endoplasmic Reticulum Membrane
5. Lyso-PI(14:0/0:0) [Extracellular Space] + Adenosine triphosphate [Cytosol] + Water [Cytosol] + Lyso-PI(16:0/0:0) [Extracellular Space] + Adenosine triphosphate [Cytosol] + Water [Cytosol] + Lyso-PI(10:0/0:0) [Extracellular Space] + Adenosine triphosphate [Cytosol] + Water [Cytosol] + Lyso-PI(16:1(9Z)/0:0) [Extracellular Space] + Adenosine triphosphate [Cytosol] + Water [Cytosol] + Lyso-PI(16:1(11Z)/0:0) [Extracellular Space] + Adenosine triphosphate [Cytosol] + Water [Cytosol] + Lyso-PI(18:0/0:0) [Extracellular Space] + Adenosine triphosphate [Cytosol] + Water [Cytosol] + Lyso-PI(18:1(9Z)/0:0) [Extracellular Space] + Adenosine triphosphate [Cytosol] + Water [Cytosol] + Lyso-PI(18:2(9Z,11Z)/0:0) [Extracellular Space] + Adenosine triphosphate [Cytosol] + Water [Cytosol] + Lyso-PI(20:4(5Z,8Z,11Z,14Z)/0:0) [Extracellular Space] + Adenosine triphosphate [Cytosol] + Water [Cytosol] => Lyso-PI(14:0/0:0) [Cytosol] + Adenosine diphosphate [Cytosol] + Phosphate [Cytosol] + Lyso-PI(16:0/0:0) [Cytosol] + Adenosine diphosphate [Cytosol] + Phosphate [Cytosol] + Lyso-PI(10:0/0:0) [Cytosol] + Adenosine diphosphate [Cytosol] + Phosphate [Cytosol] + Lyso-PI(16:1(9Z)/0:0) [Cytosol] + Adenosine diphosphate [Cytosol] + Phosphate [Cytosol] + Lyso-PI(16:1(11Z)/0:0) [Cytosol] + Adenosine diphosphate [Cytosol] + Phosphate [Cytosol] + Lyso-PI(18:0/0:0) [Cytosol] + Adenosine diphosphate [Cytosol] + Phosphate [Cytosol] + Lyso-PI(18:1(9Z)/0:0) [Cytosol] + Adenosine diphosphate [Cytosol] + Phosphate [Cytosol] + Lyso-PI(18:2(9Z,11Z)/0:0) [Cytosol] + Adenosine diphosphate [Cytosol] + Phosphate [Cytosol] + Lyso-PI(20:4(5Z,8Z,11Z,14Z)/0:0) [Cytosol] + Adenosine diphosphate [Cytosol] + Phosphate [Cytosol]; catalysed by Phospholipid-transporting ATPase (DNF2, LEM3, DNF1) in Cell Membrane
6. Lyso-PI(14:0/0:0) [Cytosol] + Lyso-PI(16:0/0:0) [Cytosol] + Lyso-PI(10:0/0:0) [Cytosol] + Lyso-PI(16:1(9Z)/0:0) [Cytosol] + Lyso-PI(16:1(11Z)/0:0) [Cytosol] + Lyso-PI(18:0/0:0) [Cytosol] + Lyso-PI(18:1(9Z)/0:0) [Cytosol] + Lyso-PI(18:2(9Z,11Z)/0:0) [Cytosol] + Lyso-PI(20:4(5Z,8Z,11Z,14Z)/0:0) [Cytosol] => PI(14:0/14:0) [Endoplasmic Reticulum] + PI(16:0/16:0) [Endoplasmic Reticulum] + PI(10:0/10:0) [Endoplasmic Reticulum] + PI(16:1(9Z)/16:1(9Z)) [Endoplasmic Reticulum] + PI(16:1(11Z)/16:1(11Z)) [Endoplasmic Reticulum] + PI(18:0/18:0) [Endoplasmic Reticulum] + PI(18:1(9Z)/18:1(9Z)) [Endoplasmic Reticulum] + PI(14:0/14:0) [Endoplasmic Reticulum] + PI(14:0/14:0) [Endoplasmic Reticulum]; catalysed by Ale1p acyltransferase in Endoplasmic Reticulum Membrane
7. Adenosine triphosphate [Extracellular Space] + Water [Cytosol] + Lyso-PS(14:0/0:0) [Cytosol] + Adenosine triphosphate [Extracellular Space] + Water [Cytosol] + Lyso-PS(16:0/0:0) [Cytosol] + Adenosine triphosphate [Extracellular Space] + Water [Cytosol] + Lyso-PS(10:0/0:0) [Cytosol] + Adenosine triphosphate [Extracellular Space] + Water [Cytosol] + Lyso-PS(16:1(9Z)/0:0) [Cytosol] + Adenosine triphosphate [Extracellular Space] + Water [Cytosol] + Lyso-PS(16:1(11Z)/0:0) [Cytosol] + Adenosine triphosphate [Extracellular Space] + Water [Cytosol] + Lyso-PS(18:0/0:0) [Cytosol] + Adenosine triphosphate [Extracellular Space] + Water [Cytosol] + Lyso-PS(18:1(9Z)/0:0) [Cytosol] + Adenosine triphosphate [Extracellular Space] + Water [Cytosol] + Lyso-PS(18:2(9Z,11Z)/0:0) [Cytosol] + Adenosine triphosphate [Extracellular Space] + Water [Cytosol] + Lyso-PS(20:4(5Z,8Z,11Z,14Z)/0:0) [Cytosol] => Adenosine diphosphate [Cytosol] + Phosphate [Cytosol] + Lyso-PS(14:0/0:0) [Cytosol] + Adenosine diphosphate [Cytosol] + Phosphate [Cytosol] + Lyso-PS(16:0/0:0) [Cytosol] + Adenosine diphosphate [Cytosol] + Phosphate [Cytosol] + Lyso-PS(10:0/0:0) [Cytosol] + Adenosine diphosphate [Cytosol] + Phosphate [Cytosol] + Lyso-PS(16:1(9Z)/0:0) [Cytosol] + Adenosine diphosphate [Cytosol] + Phosphate [Cytosol] + Lyso-PS(16:1(11Z)/0:0) [Cytosol] + Adenosine diphosphate [Cytosol] + Phosphate [Cytosol] + Lyso-PS(18:0/0:0) [Cytosol] + Adenosine diphosphate [Cytosol] + Phosphate [Cytosol] + Lyso-PS(18:1(9Z)/0:0) [Cytosol] + Adenosine diphosphate [Cytosol] + Phosphate [Cytosol] + Lyso-PS(18:2(9Z,11Z)/0:0) [Cytosol] + Adenosine diphosphate [Cytosol] + Phosphate [Cytosol] + Lyso-PS(20:4(5Z,8Z,11Z,14Z)/0:0) [Cytosol]; catalysed by Phospholipid-transporting ATPase (DNF2, LEM3, DNF1) in Cell Membrane
8. 2 Lyso-PS(14:0/0:0) [Cytosol] + 2 Lyso-PS(16:0/0:0) [Cytosol] + 2 Lyso-PS(16:0/0:0) [Cytosol] + 2 Lyso-PS(10:0/0:0) [Cytosol] + 2 Lyso-PS(16:1(9Z)/0:0) [Cytosol] + 2 Lyso-PS(16:1(11Z)/0:0) [Cytosol] + 2 Lyso-PS(18:0/0:0) [Cytosol] + 2 Lyso-PS(18:1(9Z)/0:0) [Cytosol] + 2 Lyso-PS(18:2(9Z,11Z)/0:0) [Cytosol] + 2 Lyso-PS(20:4(5Z,8Z,11Z,14Z)/0:0) [Cytosol] => PS(14:0/14:0) [Endoplasmic Reticulum] + PS(14:0/14:0) [Endoplasmic Reticulum] + PS(16:0/16:0) [Endoplasmic Reticulum] + PS(10:0/10:0) [Endoplasmic Reticulum] + PS(16:1(9Z)/16:1(9Z)) [Endoplasmic Reticulum] + PS(16:1(11Z)/16:1(11Z)) [Endoplasmic Reticulum] + PS(18:0/18:0) [Endoplasmic Reticulum] + PS(18:1(9Z)/18:1(9Z)) [Endoplasmic Reticulum] + PS(14:0/14:0) [Endoplasmic Reticulum] + PS(20:4(5Z,8Z,11Z,14Z)/20:4(5Z,8Z,11Z,14Z)) [Endoplasmic Reticulum]; catalysed by Ale1p acyltransferase in Endoplasmic Reticulum
9. Adenosine triphosphate [Extracellular Space] + Water [Extracellular Space] + LysoPC(14:0/0:0) [Extracellular Space] + Adenosine triphosphate [Extracellular Space] + Water [Extracellular Space] + LysoPC(16:0/0:0) [Extracellular Space] + Adenosine triphosphate [Extracellular Space] + Water [Extracellular Space] + LysoPC(10:0) [Extracellular Space] + Adenosine triphosphate [Extracellular Space] + Water [Extracellular Space] + LysoPC(16:1(9Z)/0:0) [Extracellular Space] + Adenosine triphosphate [Extracellular Space] + Water [Extracellular Space] + LysoPC(18:0/0:0) [Extracellular Space] + Adenosine triphosphate [Extracellular Space] + Water [Extracellular Space] + LysoPC(18:1(9Z)/0:0) [Extracellular Space] + Adenosine triphosphate [Extracellular Space] + Water [Extracellular Space] + LysoPC(20:4(5Z,8Z,11Z,14Z)/0:0) [Extracellular Space] => Adenosine diphosphate [Cytosol] + Phosphate [Cytosol] + LysoPC(14:0/0:0) [Cytosol] + Adenosine diphosphate [Cytosol] + Phosphate [Cytosol] + LysoPC(16:0/0:0) [Cytosol] + Adenosine diphosphate [Cytosol] + Phosphate [Cytosol] + LysoPC(10:0) [Cytosol] + Adenosine diphosphate [Cytosol] + Phosphate [Cytosol] + LysoPC(16:1(9Z)/0:0) [Cytosol] + Adenosine diphosphate [Cytosol] + Phosphate [Cytosol] + LysoPC(18:0/0:0) [Cytosol] + Adenosine diphosphate [Cytosol] + Phosphate [Cytosol] + LysoPC(18:1(9Z)/0:0) [Cytosol] + Adenosine diphosphate [Cytosol] + Phosphate [Cytosol] + LysoPC(20:4(5Z,8Z,11Z,14Z)/0:0) [Cytosol]; catalysed by Phospholipid-transporting ATPase (DNF2, LEM3, DNF1) in Cell Membrane
10. LysoPC(14:0/0:0) [Cytosol] + LysoPC(16:0/0:0) [Cytosol] + LysoPC(10:0) [Cytosol] + LysoPC(16:1(9Z)/0:0) [Cytosol] + LysoPC(14:0/0:0) [Cytosol] + LysoPC(18:0/0:0) [Cytosol] + LysoPC(18:1(9Z)/0:0) [Cytosol] + LysoPC(14:0/0:0) [Cytosol] + LysoPC(20:4(5Z,8Z,11Z,14Z)/0:0) [Cytosol] => PC(14:0/14:0) [Mitochondrion] + PC(16:0/16:0) [Mitochondrion] + PC(10:0/10:0) [Mitochondrion] + PC(16:1(9Z)/16:1(9Z)) [Mitochondrion] + PC(16:1(11Z)/16:1(11Z)) [Mitochondrion] + PC(18:0/18:0) [Mitochondrion] + PC(18:1(9Z)/18:1(9Z)) [Mitochondrion] + PC(18:2(9Z,11Z)/18:2(9Z,11Z)) [Mitochondrion] + PC(20:4(5Z,8Z,11Z,14Z)/20:4(5Z,8Z,11Z,14Z)) [Mitochondrion]; catalysed by Ale1p acyltransferase in Mitochondrial Inner Membrane
11. Adenosine triphosphate [Extracellular Space] + Water [Extracellular Space] + LysoPE(14:0/0:0) [Extracellular Space] + Adenosine triphosphate [Extracellular Space] + Water [Extracellular Space] + LysoPE(16:0/0:0) [Extracellular Space] + Adenosine triphosphate [Extracellular Space] + Water [Extracellular Space] + LysoPE(10:0/0:0) [Extracellular Space] + Adenosine triphosphate [Extracellular Space] + Water [Extracellular Space] + LysoPE(16:1(9Z)/0:0) [Extracellular Space] + Adenosine triphosphate [Extracellular Space] + Water [Extracellular Space] + LysoPE(18:0/0:0) [Extracellular Space] + Adenosine triphosphate [Extracellular Space] + Water [Extracellular Space] + LysoPE(18:1(9Z)/0:0) [Extracellular Space] + Adenosine triphosphate [Extracellular Space] + Water [Extracellular Space] + LysoPE(20:4(5Z,8Z,11Z,14Z)/0:0) [Extracellular Space] => Adenosine diphosphate [Cytosol] + Phosphate [Cytosol] + LysoPE(14:0/0:0) [Cytosol] + Adenosine diphosphate [Cytosol] + Phosphate [Cytosol] + LysoPE(16:0/0:0) [Cytosol] + Adenosine diphosphate [Cytosol] + Phosphate [Cytosol] + LysoPE(10:0/0:0) [Cytosol] + Adenosine diphosphate [Cytosol] + Phosphate [Cytosol] + LysoPE(16:1(9Z)/0:0) [Cytosol] + Adenosine diphosphate [Cytosol] + Phosphate [Cytosol] + LysoPE(18:0/0:0) [Cytosol] + Adenosine diphosphate [Cytosol] + Phosphate [Cytosol] + LysoPE(18:1(9Z)/0:0) [Cytosol] + Adenosine diphosphate [Cytosol] + Phosphate [Cytosol] + LysoPE(20:4(5Z,8Z,11Z,14Z)/0:0) [Cytosol]; catalysed by Phospholipid-transporting ATPase (DNF2, LEM3, DNF1) in Cell Membrane
12. LysoPE(14:0/0:0) [Cytosol] + LysoPE(16:0/0:0) [Cytosol] + LysoPE(10:0/0:0) [Cytosol] + LysoPE(16:1(9Z)/0:0) [Cytosol] + LysoPE(14:0/0:0) [Cytosol] + LysoPE(18:0/0:0) [Cytosol] + LysoPE(18:1(9Z)/0:0) [Cytosol] + LysoPE(14:0/0:0) [Cytosol] + LysoPE(20:4(5Z,8Z,11Z,14Z)/0:0) [Cytosol] => PE(14:0/14:0) [Mitochondrion] + PE(16:0/16:0) [Mitochondrion] + PE(10:0/10:0) [Mitochondrion] + PE(16:1(9Z)/16:1(9Z)) [Mitochondrion] + PE(16:1(11Z)/16:1(11Z)) [Mitochondrion] + PE(18:0/18:0) [Mitochondrion] + PE(18:1(9Z)/18:1(9Z)) [Mitochondrion] + PE(18:2(9Z,11Z)/18:2(9Z,11Z)) [Mitochondrion] + PE(20:4(5Z,8Z,11Z,14Z)/20:4(5Z,8Z,11Z,14Z)) [Mitochondrion]; catalysed by Ale1p acyltransferase in Mitochondrial Inner Membrane
13. S-Adenosylmethionine + PE(14:0/14:0) => PE-NMe(14:0/14:0) + Hydrogen Ion + S-Adenosylhomocysteine; catalysed by Phosphatidylethanolamine N-methyltransferase (CHO2); EC 2.1.1.17; in Mitochondrion
14. PE-NMe(14:0/14:0) + S-Adenosylmethionine => Hydrogen Ion + S-Adenosylhomocysteine + PE-NMe2(14:0/14:0); catalysed by Phosphatidyl-N-methylethanolamine N-methyltransferase (OPI3); EC 2.1.1.17,2.1.1.71; in Mitochondrion
15. S-Adenosylmethionine + PE-NMe2(14:0/14:0) => Hydrogen Ion + S-Adenosylhomocysteine + PC(14:0/14:0); catalysed by Phosphatidyl-N-methylethanolamine N-methyltransferase (OPI3); in Mitochondrion

References
PMID 17951629, PMID 9169868, PMID 24374639, PMID 16847258, PMID 9169867, PMID 12221123, PMID 7645347, PMID 9169873, PMID 8585325, PMID 2445736, PMID 9169869, PMID 8840504, PMID 8641269

Pathway: Lysolipid Incorporation into Mitochondria (SMP0002424, PW002531)